Regulon: FadR regulon
Species: Erwinia amylovora ATCC 49946
Database: RegPrecise 3
Biological process: Fatty acid degradation
Effector: Palmitoyl-CoA; Oleoyl-CoA
Regulator family: GntR/Others
Regulator locus tag: EAM_1946
Regulog: FadR - Enterobacteriales
Regulator type: Transcription factor
Regulation mode: activator (repressor)
Size: 8 genes in 7 operons
Method: comparative genomics reconstruction; positions are relative to the first gene's start codon

Regulated operons:
Operon fadL
  Sites: TACTGCTCATACCTATA at -126 (score 3.2); CACTGGTCTGATTTGTT at -102 (score 4.8)
  fadL (EAM_2348): Long-chain fatty acid transport protein
Operon fadH
  Site: AACTCATCCGACCACTT at -31 (score 5)
  fadH (EAM_0507): 2,4-dienoyl-CoA reductase [NADPH] (EC 1.3.1.34)
Operon fadE
  Site: AACAGGTCCGACCACTT at -38 (score 5.1)
  fadE (EAM_0890): Acyl-CoA dehydrogenase, short-chain specific (EC 1.3.99.2)
Operon fadD
  Site: AGCGGGTGCGATGAGTT at -88 (score 3.4)
  fadD (EAM_1956): Long-chain-fatty-acid--CoA ligase (EC 6.2.1.3)
Operon fadB-fadA
  Site: ATCTGGTATGACCAGAT at -44 (score 5.1)
  fadB (EAM_0213): fatty oxidation complex, alpha subunit FadB
  fadA (EAM_0212): fatty oxidation complex, beta subunit FadA
Operon fabA
  Site: AGTTGATCGGACTTGTT at -75 (score 3.3)
  fabA (EAM_1374): 3-hydroxydecanoyl-[acyl-carrier-protein] dehydratase (EC 4.2.1.60)
Operon fabB
  Site: AGCTGATCGGACTTGTT at -82 (score 3.9)
  fabB (EAM_2336): 3-oxoacyl-(acyl carrier protein) synthase
